1-deoxy-D-xylulose 5-phosphate biosynthesis in Burkholderia ambifaria (strain ATCC BAA-244 / DSM 16087 / CCUG 44356 / LMG 19182 / AMMD) (Burkholderia cepacia (strain AMMD))

Class: Metabolic intermediate biosynthesis

Sub-pathway: 1-deoxy-D-xylulose 5-phosphate from D-glyceraldehyde 3-phosphate and pyruvate
Step 1 of 1: 1-deoxy-D-xylulose-5-phosphate synthase, gene dxs (Bamb_3250), UniProt Q0BAL8, EC 2.2.1.7
  D-glyceraldehyde 3-phosphate + pyruvate + H(+) = 1-deoxy-D-xylulose 5-phosphate + CO2 [RHEA:12605]
  Cofactors: Mg(2+), thiamine diphosphate
  Function: Catalyzes the acyloin condensation reaction between C atoms 2 and 3 of pyruvate and glyceraldehyde 3-phosphate to yield 1-deoxy-D-xylulose-5-phosphate (DXP).
  Evidence for the pathway: by sequence model
